Olfr115 (MGI:MGI:2177498)
Organism: Mus musculus
Type: Gene Ontology causal activity model

Annotated activities:
- Or14j4 acts causally upstream of or within G protein-coupled receptor signaling pathway [PMID 14611657]
- Or14j4 acts causally upstream of or within sensory perception of smell [PMID 14611657]
- Or14j4 has olfactory receptor activity [PMID 14611657]
Other statements:
- Or14j4 (located in membrane) [PMID 14611657]